taurolithocholate 3-sulfate(in) + ATP + H2O = taurolithocholate 3-sulfate(out) + ADP + phosphate + H(+)
Rhea reaction RHEA:50084

Left side:
- taurolithocholate 3-sulfate [taurolithocholic acid sulfate(2−)] (inside): CHEBI:58301; formula C26H43NO8S2, charge -2; SMILES C[C@H](CCC(=O)NCCS(=O)(=O)[O-])[C@H]1CC[C@H]2[C@@H]3CC[C@@H]4C[C@H](OS(=O)(=O)[O-])CC[C@]4(C)[C@H]3CC[C@]12C
- ATP [ATP(4−)]: CHEBI:30616; formula C10H12N5O13P3, charge -4; SMILES Nc1ncnc2c1ncn2[C@@H]1O[C@H](COP(=O)([O-])OP(=O)([O-])OP(=O)([O-])[O-])[C@@H](O)[C@H]1O
- H2O [water]: CHEBI:15377; formula H2O, charge 0; SMILES O
Right side:
- taurolithocholate 3-sulfate [taurolithocholic acid sulfate(2−)] (outside): CHEBI:58301; formula C26H43NO8S2, charge -2; SMILES C[C@H](CCC(=O)NCCS(=O)(=O)[O-])[C@H]1CC[C@H]2[C@@H]3CC[C@@H]4C[C@H](OS(=O)(=O)[O-])CC[C@]4(C)[C@H]3CC[C@]12C
- ADP [ADP(3−)]: CHEBI:456216; formula C10H12N5O10P2, charge -3; SMILES Nc1ncnc2c1ncn2[C@@H]1O[C@H](COP(=O)([O-])OP(=O)([O-])[O-])[C@@H](O)[C@H]1O
- phosphate [hydrogenphosphate]: CHEBI:43474; formula HO4P, charge -2; SMILES O=P([O-])([O-])O
- H(+) [hydron]: CHEBI:15378; formula H, charge 1; SMILES [H+]
Reaction SMILES (left to right): [H][C@]12CC[C@]3([H])[C@]([H])(CC[C@@]4(C)[C@@]3([H])CC[C@]4([H])[C@H](C)CCC(=O)NCCS(=O)(=O)[O-])[C@@]1(C)CC[C@@H](OS(=O)(=O)[O-])C2.NC1=NC=NC2=C1N=CN2[C@@H]1O[C@H](COP(=O)([O-])OP(=O)([O-])OP(=O)([O-])[O-])[C@@H](O)[C@H]1O.[H]O[H]>>[H][C@]12CC[C@]3([H])[C@]([H])(CC[C@@]4(C)[C@@]3([H])CC[C@]4([H])[C@H](C)CCC(=O)NCCS(=O)(=O)[O-])[C@@]1(C)CC[C@@H](OS(=O)(=O)[O-])C2.NC1=NC=NC2=C1N=CN2[C@@H]1O[C@H](COP(=O)([O-])OP(=O)([O-])[O-])[C@@H](O)[C@H]1O.O=P([O-])([O-])O.[H+]
Status: approved, transport across a membrane, chemically balanced.

Enzymes curated in Swiss-Prot (17 proteins, 7 organisms):
- Homo sapiens (Human): ABCC3, ATP-binding cassette sub-family C member 3 (O15438; by similarity); ABCB11, Bile salt export pump (O95342; physiological direction left-to-right; experimental; PMID:16332456); ABCC1, ATP-binding cassette sub-family C member 1 (P33527; physiological direction left-to-right; experimental; PMID:8640791); ABCC2, ATP-binding cassette sub-family C member 2 (Q92887; physiological direction left-to-right; experimental; PMID:16332456)
- Rattus norvegicus (Rat): Abcc3, ATP-binding cassette sub-family C member 3 (O88563; experimental; PMID:10644759); Abcc2, ATP-binding cassette sub-family C member 2 (Q63120; physiological direction left-to-right; experimental; PMID:11248200); Abcc1, ATP-binding cassette sub-family C member 1 (Q8CG09; physiological direction left-to-right; by similarity)
- Bos taurus (Bovine): ABCC1, ATP-binding cassette sub-family C member 1 (Q8HXQ5; physiological direction left-to-right; by similarity)
- Canis lupus familiaris (Dog) (Canis familiaris): Abcb11e, Bile salt export pump (B8K1W2; physiological direction left-to-right; by similarity); ABCC1, ATP-binding cassette sub-family C member 1 (Q6UR05; physiological direction left-to-right; by similarity)
- Macaca fascicularis (Crab-eating macaque) (Cynomolgus monkey): ABCC1, ATP-binding cassette sub-family C member 1 (Q864R9; physiological direction left-to-right; by similarity)
- Mus musculus (Mouse): Abcc3, ATP-binding cassette sub-family C member 3 (B2RX12; by similarity); Abcc1, ATP-binding cassette sub-family C member 1 (O35379; physiological direction left-to-right; by similarity); Abcc2, ATP-binding cassette sub-family C member 2 (Q8VI47; physiological direction left-to-right; by similarity); Abcb11, Bile salt export pump (Q9QY30; physiological direction left-to-right; by similarity)
- Oryctolagus cuniculus (Rabbit): ABCC2, ATP-binding cassette sub-family C member 2 (Q28689; physiological direction left-to-right; by similarity); ABCB11, Bile salt export pump (Q9N0V3; physiological direction left-to-right; by similarity)

Literature: PMID:8640791, PMID:10644759, PMID:16332456
